MNXR146451: Sulfolipid synthase (16:0/16:0)

Reaction: UDP (MNXM1102128) + Sulfoquinovosyldiacylglycerol (n-C16 0) (MNXM146235) = 1,2-dihexadecanoyl-sn-glycerol (MNXM3132) + UDP-alpha-D-6-sulfoquinovose (MNXM3379)
Not balanced or not checked.

The same reaction in each source database:
- BiGG SQDGS160 (Sulfolipid synthase (16:0/16:0)): H+ + Sulfoquinovosyldiacylglycerol (n-C16 0) + UDP C9H11N2O12P2 = 1,2-Diacyl-sn-glycerol (dihexadecanoyl, n-C16:0) + UDP-6-sulfoquinovose
- BiGG SQDGS_PALM_PALM (Sulfoquinovosyldiacylglycerol synthase(16:0/16:0)): H+ + UDP C9H11N2O12P2 + Sulfoquinovosyldiacylglycerol (n-C16 0) = 1,2-Diacyl-sn-glycerol (dihexadecanoyl, n-C16:0) + UDP-6-sulfoquinovose
